Curated chemical-gene interactions, Comparative Toxicogenomics Database (part 4 of 6)
Organism: Homo sapiens

- [the compound results in increased abundance of mono-(2-ethylhexyl)phthalate] which results in increased methylation of NBPF22P gene (PMID 33872906)
- [the compound results in increased abundance of mono-(2-ethylhexyl)phthalate] which results in increased methylation of NCALD 3' UTR (PMID 33872906)
- [the compound results in increased abundance of mono-(2-ethylhexyl)phthalate] which results in increased methylation of NCOR2 gene (PMID 33872906)
- [the compound results in increased abundance of mono-(2-ethylhexyl)phthalate] which results in increased methylation of NDE1 gene (PMID 33872906)
- [the compound co-treated with diisononyl phthalate co-treated with butylbenzyl phthalate co-treated with lead nitrate co-treated with Mercury] results in decreased expression of NEAT1 mRNA (PMID 32949613)
- [the compound results in increased abundance of 2-ethyl-5-carboxypentyl phthalate] which results in increased expression of NEFL protein (PMID 37097562)
- [the compound results in increased abundance of mono(2-ethyl-5-hydroxyhexyl) phthalate] which results in increased expression of NEFL protein (PMID 37097562)
- [the compound results in increased abundance of mono(2-ethyl-5-oxohexyl)phthalate] which results in increased expression of NEFL protein (PMID 37097562)
- [the compound co-treated with Asian ginseng] results in decreased expression of NFKBID mRNA (PMID 35818422)
- the compound inhibits the reaction [SP3 protein binds to NGB promoter] (PMID 25068794)
- MC1568 inhibits the reaction [the compound inhibits the reaction [SP3 protein binds to NGB promoter]] (PMID 25068794)
- MC1568 inhibits the reaction [the compound results in decreased expression of NGB mRNA] (PMID 25068794)
- [the compound results in increased abundance of 2-ethyl-5-carboxypentyl phthalate] which results in increased expression of NKX2-1 mRNA (PMID 34708313)
- [the compound results in increased abundance of mono(2-ethyl-5-oxohexyl)phthalate] which results in increased expression of NKX2-1 mRNA (PMID 34708313)
- 4-methyl-N1-(3-phenylpropyl)benzene-1,2-diamine inhibits the reaction [the compound results in increased expression of NLRP3 protein] (PMID 36774801)
- SLC39A5 protein promotes the reaction [the compound results in increased expression of NLRP3 mRNA] (PMID 36774801)
- SLC39A5 protein promotes the reaction [the compound results in increased expression of NLRP3 protein] (PMID 36774801)
- [the compound co-treated with Asian ginseng] results in decreased expression of NLRP9 mRNA (PMID 35818422)
- [the compound results in increased abundance of mono-(2-ethylhexyl)phthalate] which results in increased expression of NOTCH1 protein (PMID 38042133)
- [the compound results in increased abundance of mono-(2-ethylhexyl)phthalate] which results in increased methylation of NOTCH1 gene (PMID 33872906)
- the compound binds to and results in increased activity of NR1I2 protein (PMID 16054614, 21227907, 33049310)
- benzyloxycarbonylleucyl-leucyl-leucine aldehyde inhibits the reaction [the compound results in increased activity of NR1I3 protein modified form] (PMID 24224465)
- the compound binds to and results in increased activity of NR1I3 protein alternative form (PMID 21227907)
- [the compound co-treated with butylparaben co-treated with propylparaben] results in increased activity of NR3C1 protein (PMID 25448277)
- [the compound co-treated with butylparaben co-treated with tetramethrin co-treated with propylparaben] results in increased activity of NR3C1 protein (PMID 25448277)
- [the compound co-treated with butylparaben co-treated with tetramethrin] results in increased activity of NR3C1 protein (PMID 25448277)
- [the compound co-treated with butylparaben] results in increased activity of NR3C1 protein (PMID 25448277)
- [the compound co-treated with diisononyl phthalate] promotes the reaction [Dexamethasone results in increased activity of NR3C1 protein] (PMID 32998617)
- [the compound co-treated with propylparaben] results in increased activity of NR3C1 protein (PMID 25448277)
- the compound promotes the reaction [Dexamethasone results in increased activity of NR3C1 protein] (PMID 32998617)
- [the compound results in increased abundance of mono-(2-ethylhexyl)phthalate] which results in increased methylation of NR4A2 gene (PMID 33872906)
- [the compound results in increased abundance of mono-(2-ethylhexyl)phthalate] which results in decreased methylation of NSG1 gene (PMID 33872906)
- [the compound results in increased abundance of mono-(2-ethylhexyl)phthalate] which results in decreased methylation of NT5DC2 promoter (PMID 33872906)
- [the compound results in increased abundance of mono-(2-ethylhexyl)phthalate] which results in increased methylation of NUBP2 gene (PMID 33872906)
- [the compound results in increased abundance of mono-(2-ethylhexyl)phthalate] which results in decreased methylation of NUMBL promoter (PMID 33872906)
- [the compound results in increased abundance of mono-(2-ethylhexyl)phthalate] which results in increased methylation of OLA1 gene (PMID 33872906)
- [the compound results in increased abundance of mono-(2-ethylhexyl)phthalate] which results in increased methylation of OLFM4 gene (PMID 33872906)
- [the compound co-treated with diisononyl phthalate co-treated with butylbenzyl phthalate co-treated with lead nitrate co-treated with Mercury] results in decreased expression of OMD mRNA (PMID 32949613)
- [the compound results in increased abundance of mono-(2-ethylhexyl)phthalate] which results in increased methylation of OSBP2 gene (PMID 33872906)
- [the compound results in increased abundance of mono-(2-ethylhexyl)phthalate] which results in increased methylation of OTOS gene (PMID 33872906)
- the compound promotes the reaction [[4-(5-benzo(1,3)dioxol-5-yl-4-pyridin-2-yl-1H-imidazol-2-yl)benzamide co-treated with LDN 193189] results in increased expression of OTX2 mRNA] (PMID 32949729)
- [the compound results in increased abundance of mono-(2-ethylhexyl)phthalate] which results in increased methylation of P2RY1 gene (PMID 33872906)
- [the compound results in increased abundance of mono-(2-ethylhexyl)phthalate] which results in increased methylation of PACSIN1 gene (PMID 33872906)
- TFEB protein inhibits the reaction [the compound results in increased cleavage of PARP1 protein] (PMID 38488668)
- the compound inhibits the reaction [[4-(5-benzo(1,3)dioxol-5-yl-4-pyridin-2-yl-1H-imidazol-2-yl)benzamide co-treated with LDN 193189] results in increased expression of PAX6 mRNA] (PMID 32949729)
- [the compound results in increased abundance of mono(2-ethyl-5-hydroxyhexyl) phthalate] which results in increased expression of PAX8 mRNA (PMID 34708313)
- TSHR protein affects the reaction [the compound results in increased expression of PAX8 protein] (PMID 30543897)
- [the compound results in increased abundance of mono-(2-ethylhexyl)phthalate] which results in decreased methylation of PCDHB10 promoter (PMID 33872906)
- [the compound results in increased abundance of mono-(2-ethylhexyl)phthalate] which results in increased methylation of PCSK6 3' UTR (PMID 33872906)
- Asian ginseng inhibits the reaction [the compound results in increased expression of PF4V1 mRNA] (PMID 35818422)
- [the compound results in increased abundance of mono-(2-ethylhexyl)phthalate] which results in increased methylation of PGAP2 gene (PMID 33872906)
- [Colforsin co-treated with the compound] affects the expression of PGBD3 mRNA (PMID 35892601)
- [Colforsin co-treated with the compound] affects the expression of PHOSPHO2-KLHL23 mRNA (PMID 35892601)
- 2-(4-morpholinyl)-8-phenyl-4H-1-benzopyran-4-one inhibits the reaction [the compound results in increased expression of PIK3CA mRNA] (PMID 23793038)
- [the compound results in increased abundance of mono-(2-ethylhexyl)phthalate] which results in increased methylation of PIK3CG gene (PMID 33872906)
- [the compound results in increased abundance of mono-(2-ethylhexyl)phthalate] which results in increased methylation of PLA2G12A gene (PMID 33872906)
- [the compound co-treated with diisononyl phthalate co-treated with butylbenzyl phthalate co-treated with lead nitrate co-treated with Mercury] results in decreased expression of PLAC8 mRNA (PMID 32949613)
- [the compound results in increased abundance of mono-(2-ethylhexyl)phthalate] which results in decreased methylation of PLCD1 promoter (PMID 33872906)
- [the compound results in increased abundance of mono-(2-ethylhexyl)phthalate] which results in decreased methylation of PLEKHG1 5' UTR (PMID 33872906)
- the compound promotes the reaction [Oleic Acid results in increased expression of PLIN2 protein] (PMID 38092172)
- [Colforsin co-treated with the compound] affects the expression of POC1B-GALNT4 mRNA (PMID 35892601)
- [the compound results in increased abundance of mono-(2-ethylhexyl)phthalate] which results in increased methylation of POLR3H 3' UTR (PMID 33872906)
- the compound inhibits the reaction [[4-(5-benzo(1,3)dioxol-5-yl-4-pyridin-2-yl-1H-imidazol-2-yl)benzamide co-treated with LDN 193189] results in decreased expression of POU5F1 mRNA] (PMID 32949729)
- the compound inhibits the reaction [Bezafibrate results in increased activity of PPARA protein] (PMID 39341470)
- the compound inhibits the reaction [mono-(2-ethylhexyl)phthalate results in increased activity of PPARA protein] (PMID 39341470)
- the compound promotes the reaction [Oleic Acid results in increased activity of and results in increased localization of PPARA protein] (PMID 27996362)
- the compound promotes the reaction [Oleic Acid results in increased expression of PPARA protein] (PMID 27996362)
- PPARA affects the susceptibility to the compound (PMID 21354252)
- PPARA protein affects the susceptibility to the compound (PMID 22792086)
- PPARA results in decreased susceptibility to the compound (PMID 20123618)
- 2-chloro-5-nitrobenzanilide inhibits the reaction [the compound results in increased expression of PPARG protein] (PMID 31163220)
- the compound binds to and results in decreased activity of PPARG protein (PMID 27633901)
- the compound binds to and results in increased activity of PPARG protein (PMID 33049310)
- [the compound results in increased abundance of 2-ethyl-5-carboxypentyl phthalate] which results in decreased methylation of PPARG promoter (PMID 37093692)
- [the compound results in increased abundance of mono(2-ethyl-5-oxohexyl)phthalate] which results in decreased methylation of PPARG promoter (PMID 37093692)
- [the compound results in increased abundance of mono(2-ethyl-5-oxohexyl)phthalate] which results in increased expression of PPARG mRNA (PMID 37093692)
- [the compound results in increased abundance of mono-(2-ethylhexyl)phthalate] which results in decreased methylation of PPARG promoter (PMID 37093692)
- [the compound results in increased abundance of mono-(2-ethylhexyl)phthalate] which results in increased methylation of PPM1A 3' UTR (PMID 33872906)
- [the compound results in increased abundance of mono-(2-ethylhexyl)phthalate] which results in decreased methylation of PPM1G 5' UTR (PMID 33872906)
- PRKCG protein affects the reaction [the compound inhibits the reaction [lipopolysaccharide, Escherichia coli O111 B4 results in increased expression of TNFAIP3 protein]] (PMID 28673093)
- [the compound results in increased abundance of mono-(2-ethylhexyl)phthalate] which results in increased methylation of PRKCZ gene (PMID 33872906)
- [the compound results in increased abundance of mono-(2-ethylhexyl)phthalate] which results in increased methylation of PROK2 gene (PMID 33872906)
- [the compound results in increased abundance of mono-(2-ethylhexyl)phthalate] which results in increased methylation of PRRX1 gene (PMID 33872906)
- [the compound results in increased abundance of mono-(2-ethylhexyl)phthalate] which results in decreased methylation of PSMB9 promoter (PMID 33872906)
- [the compound results in increased abundance of mono-(2-ethylhexyl)phthalate] which results in increased methylation of PSMD9 gene (PMID 33872906)
- Asian ginseng inhibits the reaction [the compound results in decreased expression of PSTPIP1 mRNA] (PMID 35818422)
- 2-chloro-5-nitrobenzanilide inhibits the reaction [the compound results in increased expression of PTEN protein] (PMID 31163220)
- 2-(2-amino-3-methoxyphenyl)-4H-1-benzopyran-4-one inhibits the reaction [the compound results in increased expression of PTGS2 mRNA] (PMID 31313480)
- 2-(2-amino-3-methoxyphenyl)-4H-1-benzopyran-4-one inhibits the reaction [the compound results in increased expression of PTGS2 protein] (PMID 31313480)
- 3-(4-methylphenylsulfonyl)-2-propenenitrile inhibits the reaction [the compound results in increased expression of PTGS2 mRNA] (PMID 31313480)
- 3-(4-methylphenylsulfonyl)-2-propenenitrile inhibits the reaction [the compound results in increased expression of PTGS2 protein] (PMID 31313480)
- Asian ginseng inhibits the reaction [the compound results in increased expression of PTGS2 mRNA] (PMID 35818422)
- Asian ginseng inhibits the reaction [the compound results in increased expression of PTGS2 protein] (PMID 35818422)
- the compound inhibits the reaction [SP3 protein binds to PTGS2 promoter] (PMID 25068794)
- MC1568 inhibits the reaction [the compound inhibits the reaction [SP3 protein binds to PTGS2 promoter]] (PMID 25068794)
- MC1568 inhibits the reaction [the compound results in decreased expression of PTGS2 mRNA] (PMID 25068794)
- [the compound results in increased abundance of mono-(2-ethylhexyl)phthalate] which results in increased methylation of PTPRN2 gene (PMID 33872906)
- [the compound results in increased abundance of mono-(2-ethylhexyl)phthalate] which results in increased methylation of PXDN gene (PMID 33872906)
- [the compound results in increased abundance of mono-(2-ethylhexyl)phthalate] which results in increased methylation of QTMAN gene (PMID 33872906)
- [the compound results in increased abundance of mono-(2-ethylhexyl)phthalate] which results in decreased methylation of RAP1GAP 5' UTR (PMID 33872906)
- [the compound results in increased abundance of mono-(2-ethylhexyl)phthalate] which results in decreased methylation of RARA promoter (PMID 33872906)
- [the compound results in increased abundance of mono-(2-ethylhexyl)phthalate] which results in increased methylation of RBM38 gene (PMID 33872906)
- [the compound results in increased abundance of mono-(2-ethylhexyl)phthalate] which results in decreased methylation of RCBTB1 5' UTR (PMID 33872906)
- 4-methyl-N1-(3-phenylpropyl)benzene-1,2-diamine inhibits the reaction [the compound results in increased phosphorylation of RELA protein] (PMID 36774801)
- Asian ginseng inhibits the reaction [the compound affects the localization of RELA protein] (PMID 35818422)
- the compound inhibits the reaction [Camptothecin results in decreased phosphorylation of RELA protein] (PMID 36394428)
- the compound promotes the reaction [Camptothecin results in increased expression of RELA protein] (PMID 36394428)
- SLC39A5 protein promotes the reaction [4-methyl-N1-(3-phenylpropyl)benzene-1,2-diamine inhibits the reaction [the compound results in increased phosphorylation of RELA protein]] (PMID 36774801)
- [the compound results in increased abundance of mono-(2-ethylhexyl)phthalate] which results in decreased methylation of RERE 5' UTR (PMID 33872906)
- [the compound results in increased abundance of mono-(2-ethylhexyl)phthalate] which results in increased methylation of RFNG gene (PMID 33872906)
- [the compound results in increased abundance of mono-(2-ethylhexyl)phthalate] which results in increased methylation of RHOB gene (PMID 33872906)
- [the compound results in increased abundance of mono-(2-ethylhexyl)phthalate] which results in increased methylation of RPA1 3' UTR (PMID 33872906)
- [Colforsin co-treated with the compound] affects the expression of RPL36A-HNRNPH2 mRNA (PMID 35892601)
- [the compound co-treated with diisononyl phthalate co-treated with butylbenzyl phthalate co-treated with lead nitrate co-treated with Mercury] results in increased expression of RPS2 mRNA (PMID 32949613)
- 2-(4-morpholinyl)-8-phenyl-4H-1-benzopyran-4-one inhibits the reaction [the compound results in increased expression of RPS6KB1 mRNA] (PMID 23793038)
- 2-(4-morpholinyl)-8-phenyl-4H-1-benzopyran-4-one inhibits the reaction [the compound results in increased expression of RPS6KB1 protein] (PMID 23793038)
- [the compound results in increased abundance of mono-(2-ethylhexyl)phthalate] which results in increased methylation of RPSAP52 gene (PMID 33872906)
- [the compound results in increased abundance of mono-(2-ethylhexyl)phthalate] which results in decreased methylation of RREB1 5' UTR (PMID 33872906)
- [the compound results in increased abundance of mono-(2-ethylhexyl)phthalate] which results in increased methylation of RUVBL1 gene (PMID 33872906)
- [the compound results in increased abundance of mono-(2-ethylhexyl)phthalate] which results in increased methylation of S100A6 gene (PMID 33872906)
- [the compound co-treated with Asian ginseng] results in increased expression of S100A8 mRNA (PMID 35818422)
- [the compound results in increased abundance of mono-(2-ethylhexyl)phthalate] which results in increased methylation of SAMD5 gene (PMID 33872906)
- [the compound results in increased abundance of mono-(2-ethylhexyl)phthalate] which results in increased methylation of SCAF11 exon (PMID 33872906)
- [the compound results in increased abundance of 2-ethyl-5-carboxypentyl phthalate] which results in increased expression of SCARB1 mRNA (PMID 34438493)
- [the compound results in increased abundance of mono-(2-ethylhexyl)phthalate] which results in increased methylation of SCFD2 gene (PMID 33872906)
- [the compound co-treated with diisononyl phthalate co-treated with butylbenzyl phthalate co-treated with lead nitrate co-treated with Mercury] results in increased expression of SCGN mRNA (PMID 32949613)
- [the compound results in increased abundance of mono-(2-ethylhexyl)phthalate] which results in increased methylation of SDK1 gene (PMID 33872906)
- [the compound results in increased abundance of mono-(2-ethylhexyl)phthalate] which results in decreased methylation of SDR9C7 promoter (PMID 33872906)
- [the compound results in increased abundance of mono-(2-ethylhexyl)phthalate] which results in decreased methylation of SELP promoter (PMID 33872906)
- Asian ginseng inhibits the reaction [the compound results in decreased expression of SERPINA3 mRNA] (PMID 35818422)
- Asian ginseng inhibits the reaction [the compound results in decreased expression of SERPINF2 mRNA] (PMID 35818422)
- [the compound results in increased abundance of mono-(2-ethylhexyl)phthalate] which results in increased methylation of SFRP1 gene (PMID 33872906)
- [the compound results in increased abundance of mono-(2-ethylhexyl)phthalate] which results in increased methylation of SFXN3 3' UTR (PMID 33872906)
- [the compound co-treated with Asian ginseng] results in decreased expression of SIGLEC1 mRNA (PMID 35818422)
- [the compound results in increased abundance of mono-(2-ethylhexyl)phthalate] which results in decreased methylation of SLC25A45 promoter (PMID 33872906)
- [the compound results in increased abundance of mono-(2-ethylhexyl)phthalate] which results in increased methylation of SLC29A1 3' UTR (PMID 33872906)
- 2-chloro-5-nitrobenzanilide inhibits the reaction [the compound results in decreased expression of SLC2A4 protein] (PMID 28025108)
- SLC39A5 protein promotes the reaction [4-methyl-N1-(3-phenylpropyl)benzene-1,2-diamine inhibits the reaction [the compound results in increased expression of TNF protein]] (PMID 36774801)
- [the compound results in increased abundance of mono-(2-ethylhexyl)phthalate] which results in increased methylation of SLC43A2 gene (PMID 33872906)
- [the compound results in increased abundance of mono-(2-ethylhexyl)phthalate] which results in decreased methylation of SLC71A1 promoter (PMID 33872906)
- [the compound results in increased abundance of mono-(2-ethylhexyl)phthalate] which results in increased methylation of SMOC2 gene (PMID 33872906)
- [the compound results in increased abundance of mono-(2-ethylhexyl)phthalate] which results in increased methylation of SNAP25-AS1 gene (PMID 33872906)
- [the compound co-treated with diisononyl phthalate co-treated with butylbenzyl phthalate co-treated with lead nitrate co-treated with Mercury] results in increased expression of SNHG25 mRNA (PMID 32949613)
- [the compound co-treated with diisononyl phthalate co-treated with butylbenzyl phthalate co-treated with lead nitrate co-treated with Mercury] results in increased expression of SNORA13 mRNA (PMID 32949613)
- [the compound co-treated with diisononyl phthalate co-treated with butylbenzyl phthalate co-treated with lead nitrate co-treated with Mercury] results in increased expression of SNORA50C mRNA (PMID 32949613)
- [the compound co-treated with diisononyl phthalate co-treated with butylbenzyl phthalate co-treated with lead nitrate co-treated with Mercury] results in increased expression of SNORA64 mRNA (PMID 32949613)
- [the compound co-treated with diisononyl phthalate co-treated with butylbenzyl phthalate co-treated with lead nitrate co-treated with Mercury] results in increased expression of SNORA65 mRNA (PMID 32949613)
- [the compound co-treated with diisononyl phthalate co-treated with butylbenzyl phthalate co-treated with lead nitrate co-treated with Mercury] results in increased expression of SNORA72 mRNA (PMID 32949613)
- [the compound results in increased abundance of mono-(2-ethylhexyl)phthalate] which results in decreased methylation of SNX24 gene (PMID 33872906)
- the compound inhibits the reaction [Camptothecin results in increased expression of SOD1 protein] (PMID 30720231)
- the compound promotes the reaction [Oleic Acid results in decreased secretion of SOD1 protein] (PMID 27996362)
- the compound inhibits the reaction [Camptothecin results in increased expression of SOD2 protein] (PMID 30720231)
- [the compound results in increased abundance of mono-(2-ethylhexyl)phthalate] which results in increased methylation of SOX1 gene (PMID 33872906)
- benzyloxycarbonylleucyl-leucyl-leucine aldehyde inhibits the reaction [the compound results in decreased expression of SP3 protein] (PMID 25068794)
- the compound results in decreased acetylation of and results in increased ubiquitination of SP3 protein (PMID 25068794)
- MC1568 inhibits the reaction [the compound results in decreased acetylation of and results in increased ubiquitination of SP3 protein] (PMID 25068794)
- MC1568 inhibits the reaction [the compound results in decreased expression of SP3 protein] (PMID 25068794)
- [the compound results in increased abundance of mono-(2-ethylhexyl)phthalate] which results in increased methylation of SPON1 gene (PMID 33872906)
- [the compound results in increased abundance of mono-(2-ethylhexyl)phthalate] which results in increased methylation of SPOPL gene (PMID 33872906)
- [the compound co-treated with diisononyl phthalate co-treated with butylbenzyl phthalate co-treated with lead nitrate co-treated with Mercury] results in decreased expression of SPP2 mRNA (PMID 32949613)
- [the compound results in increased abundance of mono-(2-ethylhexyl)phthalate] which results in increased methylation of SPTBN1 gene (PMID 33872906)
- TFEB protein inhibits the reaction [the compound results in increased expression of SQSTM1 protein] (PMID 38488668)
- Colforsin promotes the reaction [the compound results in decreased expression of SREBF1 protein] (PMID 37536456)
- the compound promotes the reaction [Oleic Acid results in increased expression of SREBF1 protein] (PMID 27996362)
- [the compound results in increased abundance of mono-(2-ethylhexyl)phthalate] which results in increased methylation of SRGAP3 gene (PMID 33872906)
- [the compound results in increased abundance of mono-(2-ethylhexyl)phthalate] which results in increased methylation of SRSF8 exon (PMID 33872906)
- [Colforsin co-treated with the compound] results in increased expression of STAR protein (PMID 35892601)
- [the compound results in increased abundance of mono-(2-ethylhexyl)phthalate] which results in increased methylation of STARD9 gene (PMID 33872906)
- [the compound results in increased abundance of mono(2-ethyl-5-hydroxyhexyl) phthalate] which results in increased expression of STAT5B mRNA (PMID 37093692)
- [the compound results in increased abundance of mono(2-ethyl-5-oxohexyl)phthalate] which results in decreased methylation of STAT5B promoter (PMID 37093692)
- [the compound results in increased abundance of mono(2-ethyl-5-oxohexyl)phthalate] which results in increased expression of STAT5B mRNA (PMID 37093692)
- [the compound results in increased abundance of mono-(2-ethylhexyl)phthalate] which results in increased methylation of SUCNR1 gene (PMID 33872906)
- [Colforsin co-treated with the compound] affects the expression of SULT1A3 mRNA (PMID 35892601)
- [Colforsin co-treated with the compound] affects the expression of SULT1A4 mRNA (PMID 35892601)
- [the compound co-treated with diisononyl phthalate co-treated with butylbenzyl phthalate co-treated with lead nitrate co-treated with Mercury] results in decreased expression of SUSD2 mRNA (PMID 32949613)
- [the compound results in increased abundance of mono-(2-ethylhexyl)phthalate] which results in increased methylation of SYNE2 gene (PMID 33872906)
- [the compound co-treated with Asian ginseng] results in decreased expression of TACR1 mRNA (PMID 35818422)
- [the compound results in increased abundance of mono-(2-ethylhexyl)phthalate] which results in increased methylation of TBC1D1 gene (PMID 33872906)
- [the compound results in increased abundance of mono-(2-ethylhexyl)phthalate] which results in increased methylation of TBC1D30 gene (PMID 33872906)
- [the compound results in increased abundance of mono-(2-ethylhexyl)phthalate] which results in decreased methylation of TBCD promoter (PMID 33872906)
- [the compound results in increased abundance of mono-(2-ethylhexyl)phthalate] which results in increased methylation of TBX20 gene (PMID 33872906)
- [the compound results in increased abundance of mono-(2-ethylhexyl)phthalate] which results in increased methylation of TCP10L gene (PMID 33872906)
- [the compound results in increased abundance of mono-(2-ethylhexyl)phthalate] which results in decreased methylation of TESPA1 promoter (PMID 33872906)
- [the compound results in increased abundance of mono-(2-ethylhexyl)phthalate] which results in increased methylation of TEX29 gene (PMID 33872906)
- [the compound results in increased abundance of mono-(2-ethylhexyl)phthalate] which results in increased methylation of TEX36-AS1 gene (PMID 33872906)
- TFEB protein inhibits the reaction [the compound results in decreased expression of TRIM16 protein] (PMID 38488668)

Compound: Diethylhexyl Phthalate (MeSH D004051)
